# (Gal)2 (GlcNAc)1 (LFuc)1
KEGG glycan G08168

[Properties]
Mass: 691.6
Composition: (Gal)2 (GlcNAc)1 (LFuc)1

[Classification]
Glycan epitopes [br08111.html]

[Cross-references]
CCSD
GlyTouCan: G16244DG
JCGGDB: JCGG-STR013778
